MAVS: innate immunity interactions
Curated in InnateDB. Organism: Homo sapiens.

ATG12 physically interacts with MAVS (physical interaction). anti tag coimmunoprecipitation, kidney cell line, PMID 17709747
AZI2 physically interacts with MAVS (physical interaction). anti tag coimmunoprecipitation, kidney cell line, PMID 17142768
BIRC2 interacts with MAVS (physical association). coimmunoprecipitation, epithelial cell, embryonic kidney cell line, PMID 20097753; affinity chromatography technology, PMID 20097753
BIRC3 interacts with MAVS (physical association). coimmunoprecipitation, epithelial cell, embryonic kidney cell line, PMID 20097753; affinity chromatography technology, PMID 20097753
C1QBP interacts with MAVS (physical association). anti tag coimmunoprecipitation, kidney cell line, PMID 19164550; coimmunoprecipitation, kidney cell line, PMID 19164550; anti bait coimmunoprecipitation, PMID 19164550
CYLD physically interacts with MAVS (physical interaction). anti tag coimmunoprecipitation, kidney cell line, PMID 18636086; anti tag coimmunoprecipitation, kidney cell line, PMID 18467330
Cleavage reaction involving CASP3 and MAVS (cleavage reaction; CASP3 as enzyme, MAVS as enzyme target). protease assay, PMID 20032188
Cleavage reaction involving MAVS and CASP1 (cleavage reaction; CASP1 as enzyme, MAVS as enzyme target). protease assay, PMID 20032188
Complex of 10 interactors (physical association). anti tag coimmunoprecipitation, epithelial cell, embryonic kidney cell line, PMID 21903422
Complex of 11 interactors (physical association). anti tag coimmunoprecipitation, epithelial cell, embryonic kidney cell line, PMID 21903422
Complex of 22 interactors (physical association). anti tag coimmunoprecipitation, epithelial cell, embryonic kidney cell line, PMID 21903422
Complex of 3 interactors (physical association). anti bait coimmunoprecipitation, epithelial cell, embryonic kidney cell line, PMID 28011935
Complex of 3 interactors (physical association). anti tag coimmunoprecipitation, embryonic kidney cell line, PMID 19881509
Complex of 3 interactors (physical association). anti tag coimmunoprecipitation, epithelial cell, embryonic kidney cell line, PMID 20019757
Complex of 3 interactors (physical association). anti tag coimmunoprecipitation, epithelial cell, embryonic kidney cell line, PMID 20161788
Complex of 3 interactors (physical association). anti tag coimmunoprecipitation, epithelial cell, embryonic kidney cell line, PMID 21813773
Complex of 3 interactors (physical association). anti tag coimmunoprecipitation, epithelial cell, embryonic kidney cell line, PMID 21903422
Complex of 3 interactors (physical association). anti tag coimmunoprecipitation, epithelial cell, embryonic kidney cell line, PMID 23499489
Complex of 3 interactors (physical association). coimmunoprecipitation, monocyte, peripheral blood, PMID 25816776
Complex of 3 interactors (physical interaction). anti tag coimmunoprecipitation, kidney cell line, PMID 17709747
Complex of 3 interactors (ubiquitination reaction; ITCH as enzyme, MAVS as enzyme target, UBE2D3 as enzyme). enzymatic study, PMID 19881509
Complex of 4 interactors (physical association). anti bait coimmunoprecipitation, epithelial cell, embryonic kidney cell line, PMID 28011935
Complex of 4 interactors (physical association). anti bait coimmunoprecipitation, hepatocyte, hepatoma cell line, PMID 21844353; anti bait coimmunoprecipitation, epithelial cell of lung, lung adenocarcinoma cell line, PMID 21200404
Complex of 4 interactors (physical association). anti tag coimmunoprecipitation, epithelial cell, embryonic kidney cell line, PMID 21903422
Complex of 5 interactors (physical association). anti tag coimmunoprecipitation, epithelial cell, embryonic kidney cell line, PMID 21903422
Complex of 8 interactors (physical association). anti tag coimmunoprecipitation, epithelial cell, embryonic kidney cell line, PMID 21903422
Complex of 9 interactors (physical association). anti tag coimmunoprecipitation, epithelial cell, embryonic kidney cell line, PMID 21903422
IKBKB physically interacts with MAVS (physical interaction). anti tag coimmunoprecipitation, kidney cell line, PMID 18207245
IKBKE interacts with MAVS (physical association). affinity chromatography technology, PMID 19380491; affinity chromatography technology, PMID 21903422; affinity chromatography technology, PMID 21200404; anti tag coimmunoprecipitation, epithelial cell, embryonic kidney cell line, PMID 21200404; anti tag coimmunoprecipitation, epithelial cell, embryonic kidney cell line, PMID 19380491; anti bait coimmunoprecipitation, epithelial cell of lung, lung adenocarcinoma cell line, PMID 19380491; anti tag coimmunoprecipitation, PMID 19153231; pull down, PMID 24706939
IKBKE interacts with MAVS (physical association). anti tag coimmunoprecipitation, kidney cell line, PMID 19546225; anti tag coimmunoprecipitation, kidney cell line, PMID 19153231
IKBKE physically interacts with MAVS (physical interaction). anti tag coimmunoprecipitation, kidney cell line, PMID 17020950; anti tag coimmunoprecipitation, kidney cell line, PMID 18207245
IRF7 physically interacts with MAVS (physical interaction). anti tag coimmunoprecipitation, kidney cell line, PMID 16153868
MAP2K7 interacts with MAVS (physical association). anti tag coimmunoprecipitation, epithelial cell, embryonic kidney cell line, PMID 24651600; coimmunoprecipitation, epithelial cell, embryonic kidney cell line, PMID 24651600
MARCH5 interacts with MAVS (physical association). affinity chromatography technology, PMID 21625535; coimmunoprecipitation, epithelial cell, embryonic kidney cell line, PMID 26246171
MAVS interacts with ABL1 (physical association). anti bait coimmunoprecipitation, embryonic kidney cell line, PMID 19914245; coimmunoprecipitation, epithelial cell, embryonic kidney cell line, PMID 19914245; anti tag coimmunoprecipitation, PMID 19914245; far western blotting, PMID 19914245
MAVS interacts with ATG16L1 (physical association). anti tag coimmunoprecipitation, epithelial cell, embryonic kidney cell line, PMID 22749352
MAVS interacts with CASP8 (physical association). anti bait coimmunoprecipitation, epithelial cell, cervical cancer cell line, PMID 21419663; anti tag coimmunoprecipitation, epithelial cell, embryonic kidney cell line, PMID 21419663
MAVS interacts with COX5B (physical association). anti tag coimmunoprecipitation, epithelial cell, embryonic kidney cell line, PMID 23308066
MAVS interacts with DDX3X (physical association). two hybrid, PMID 20127681; anti tag coimmunoprecipitation, epithelial cell, embryonic kidney cell line, PMID 20127681
MAVS interacts with DDX58 (physical association). pull down, kidney cell line, PMID 18948594; coimmunoprecipitation, kidney cell line, PMID 18977754; fluorescent resonance energy transfer, epithelial cell, hepatoma cell line, PMID 19036819; anti tag coimmunoprecipitation, kidney cell line, PMID 16177806; anti tag coimmunoprecipitation, osteosarcoma cell line, PMID 16585524; anti tag coimmunoprecipitation, embryonic kidney cell line, PMID 19881509; anti tag coimmunoprecipitation, epithelial cell, embryonic kidney cell line, PMID 20406818; anti tag coimmunoprecipitation, epithelial cell, embryonic kidney cell line, PMID 21102435; anti tag coimmunoprecipitation, epithelial cell, embryonic kidney cell line, PMID 21419663; affinity chromatography technology, PMID 21292167; affinity chromatography technology, PMID 21903422; affinity chromatography technology, PMID 19454348; affinity chromatography technology, PMID 22022264; affinity chromatography technology, PMID 22114345; affinity chromatography technology, PMID 16127453; affinity chromatography technology, PMID 20406818; affinity chromatography technology, PMID 20071582; anti bait coimmunoprecipitation, PMID 20080758; anti tag coimmunoprecipitation, PMID 17709747; anti tag coimmunoprecipitation, epithelial cell, embryonic kidney cell line, PMID 22844514; affinity chromatography technology, PMID 16177806; affinity chromatography technology, PMID 16153868; affinity chromatography technology, PMID 20434986; anti bait coimmunoprecipitation, epithelial cell, embryonic kidney cell line, PMID 23843640; anti tag coimmunoprecipitation, PMID 22301138; bimolecular fluorescence complementation, PMID 24478431; anti tag coimmunoprecipitation, PMID 19164550; anti bait coimmunoprecipitation, PMID 18200010; anti tag coimmunoprecipitation, PMID 17190814; anti bait coimmunoprecipitation, PMID 21844353; anti tag coimmunoprecipitation, epithelial cell, embryonic kidney cell line, PMID 26494172; anti tag coimmunoprecipitation, epithelial cell, embryonic kidney cell line, PMID 27312109
MAVS interacts with ELF4 (physical association). anti tag coimmunoprecipitation, epithelial cell, PMID 24185615; coimmunoprecipitation, fibroblast, embryonic fibroblast cell line, PMID 24185615
MAVS interacts with IFIH1 (physical association). anti tag coimmunoprecipitation, kidney cell line, PMID 19416887; affinity chromatography technology, PMID 16127453; affinity chromatography technology, PMID 21903422; pull down, epithelial cell, embryonic kidney cell line, PMID 23499489; affinity chromatography technology, PMID 19881509; anti tag coimmunoprecipitation, PMID 22301138; anti tag coimmunoprecipitation, PMID 17600090; anti bait coimmunoprecipitation, epithelial cell, cervical cancer cell line, PMID 27312109
MAVS interacts with IFIT3 (physical association). anti tag coimmunoprecipitation, epithelial cell, embryonic kidney cell line, PMID 21813773
MAVS interacts with LONP1 (physical association). anti tag coimmunoprecipitation, epithelial cell, hepatoma cell line, PMID 25734423
MAVS interacts with MFN1 (physical association). anti tag coimmunoprecipitation, epithelial cell, embryonic kidney cell line, PMID 20019757; coimmunoprecipitation, epithelial cell, embryonic kidney cell line, PMID 20019757; anti tag coimmunoprecipitation, epithelial cell, cervical cancer cell line, PMID 20661427; affinity chromatography technology, PMID 20661427; anti bait coimmunoprecipitation, PMID 20019757
MAVS interacts with MFN2 (physical association). anti bait coimmunoprecipitation, kidney cell line, PMID 19690333; anti tag coimmunoprecipitation, epithelial cell, cervical cancer cell line, PMID 20661427; affinity chromatography technology, PMID 20661427
MAVS interacts with NLRP3 (physical association). anti tag coimmunoprecipitation, epithelial cell, kidney cell line, PMID 24048902; coimmunoprecipitation, epithelial cell, embryonic kidney cell line, PMID 23582325; anti tag coimmunoprecipitation, PMID 23582325; anti bait coimmunoprecipitation, PMID 23582325; anti tag coimmunoprecipitation, epithelial cell, embryonic kidney cell line, PMID 26494172
MAVS interacts with PCBP1 (physical association). anti tag coimmunoprecipitation, epithelial cell, embryonic kidney cell line, PMID 22105485; anti bait coimmunoprecipitation, epithelial cell, embryonic kidney cell line, PMID 22105485
MAVS interacts with PSMA7 (physical association). anti bait coimmunoprecipitation, embryonic kidney cell line, PMID 19734229; affinity chromatography technology, PMID 19734229
MAVS interacts with RAB1B (physical association). anti tag coimmunoprecipitation, epithelial cell, hepatoma cell line, PMID 25734423
MAVS interacts with RIPK1 (physical association). anti bait coimmunoprecipitation, epithelial cell, cervical cancer cell line, PMID 21419663
MAVS interacts with RNF5 (physical association). anti tag coimmunoprecipitation, kidney cell line, PMID 19285439; affinity chromatography technology, PMID 20483786
MAVS interacts with TMEM173 (physical association). anti tag coimmunoprecipitation, kidney cell line, PMID 18818105; coimmunoprecipitation, kidney cell line, PMID 18818105; anti tag coimmunoprecipitation, kidney cell line, PMID 18724357; anti tag coimmunoprecipitation, kidney cell line, PMID 19416887; anti bait coimmunoprecipitation, kidney cell line, PMID 19416887; coimmunoprecipitation, epithelial cell, embryonic kidney cell line, PMID 20019757; anti bait coimmunoprecipitation, PMID 20080758; anti tag coimmunoprecipitation, epithelial cell, embryonic kidney cell line, PMID 22844514; anti tag coimmunoprecipitation, epithelial cell, embryonic kidney cell line, PMID 22911572; affinity chromatography technology, PMID 22908223; anti tag coimmunoprecipitation, PMID 23542348; affinity chromatography technology, PMID 24622840
MAVS interacts with TRAF2 (physical association). two hybrid, PMID 19546225; affinity chromatography technology, PMID 21903422; affinity chromatography technology, PMID 16153868; anti tag coimmunoprecipitation, epithelial cell, cervical cancer cell line, PMID 23951545
MAVS interacts with TRAF3 (physical association). anti tag coimmunoprecipitation, kidney cell line, PMID 18818105; anti tag coimmunoprecipitation, kidney cell line, PMID 19193783; two hybrid, PMID 19193783; anti tag coimmunoprecipitation, kidney cell line, PMID 19546225; anti bait coimmunoprecipitation, epithelial cell of lung, lung adenocarcinoma cell line, PMID 19893624; affinity chromatography technology, PMID 19893624; affinity chromatography technology, PMID 22022264; anti bait coimmunoprecipitation, PMID 20080758; anti tag coimmunoprecipitation, epithelial cell, embryonic kidney cell line, PMID 22844514; anti tag coimmunoprecipitation, epithelial cell, cervical cancer cell line, PMID 22792062; affinity chromatography technology, PMID 21200404; affinity chromatography technology, PMID 16858409; affinity chromatography technology, PMID 22908223; affinity chromatography technology, PMID 19419966; affinity chromatography technology, PMID 22079989; affinity chromatography technology, PMID 22792062; anti tag coimmunoprecipitation, epithelial cell, embryonic kidney cell line, PMID 21200404; affinity chromatography technology, PMID 22901541; affinity chromatography technology, PMID 24622840; affinity chromatography technology, PMID 23545497
MAVS interacts with TRAF6 (physical association). anti tag coimmunoprecipitation, kidney cell line, PMID 19479062; two hybrid, PMID 19546225; affinity chromatography technology, PMID 21903422; anti bait coimmunoprecipitation, PMID 20080758; anti tag coimmunoprecipitation, epithelial cell, embryonic kidney cell line, PMID 22844514; affinity chromatography technology, PMID 22908223; affinity chromatography technology, PMID 16153868; affinity chromatography technology, PMID 23545497
MAVS interacts with TSPAN6 (physical association). affinity chromatography technology, PMID 22908223; anti tag coimmunoprecipitation, epithelial cell, embryonic kidney cell line, PMID 22908223
MAVS interacts with Traf2 (physical association). anti tag coimmunoprecipitation, embryonic fibroblast, PMID 23951545
MAVS interacts with Traf6 (physical association). anti tag coimmunoprecipitation, embryonic fibroblast, PMID 23951545
MAVS interacts with WDR5 (physical association). coimmunoprecipitation, epithelial cell, embryonic kidney cell line, PMID 20080758; affinity chromatography technology, PMID 20080758; anti bait coimmunoprecipitation, PMID 20080758
MAVS physically associates with MAVS (physical association). bioluminescence resonance energy transfer, kidney cell line, PMID 19036819; anti tag coimmunoprecipitation, kidney cell line, PMID 19036819; anti tag coimmunoprecipitation, kidney cell line, PMID 19193783; fluorescent resonance energy transfer, embryonic fibroblast cell line, PMID 19193783; anti tag coimmunoprecipitation, epithelial cell, embryonic kidney cell line, PMID 24379373
MAVS physically associates with MAVS (physical association; MAVS as self, MAVS as self). bioluminescence resonance energy transfer, kidney cell line, PMID 19036819; anti tag coimmunoprecipitation, kidney cell line, PMID 19036819; anti tag coimmunoprecipitation, kidney cell line, PMID 19193783; fluorescent resonance energy transfer, embryonic fibroblast cell line, PMID 19193783; anti tag coimmunoprecipitation, epithelial cell, embryonic kidney cell line, PMID 24379373
MAVS physically interacts with ATG5 (physical interaction). anti tag coimmunoprecipitation, kidney cell line, PMID 17709747
MAVS physically interacts with CHUK (physical interaction). anti tag coimmunoprecipitation, kidney cell line, PMID 18550535
MAVS physically interacts with DDX58 (physical interaction). anti tag coimmunoprecipitation, kidney cell line, PMID 16153868; anti tag coimmunoprecipitation, kidney cell line, PMID 16127453; anti tag coimmunoprecipitation, epithelial cell, hepatoma cell line, PMID 17190814; anti tag coimmunoprecipitation, kidney cell line, PMID 17020950; anti tag coimmunoprecipitation, kidney cell line, PMID 18207245; anti tag coimmunoprecipitation, kidney cell line, PMID 18948594; coimmunoprecipitation, PMID 16127453
MAVS physically interacts with DHX58 (physical interaction). anti tag coimmunoprecipitation, kidney cell line, PMID 17020950; gst pull down, kidney cell line, PMID 17020950; coimmunoprecipitation, kidney cell line, PMID 17020950
MAVS physically interacts with FADD (physical interaction). anti tag coimmunoprecipitation, kidney cell line, PMID 16127453; anti tag coimmunoprecipitation, kidney cell line, PMID 18207245; coimmunoprecipitation, PMID 16127453
MAVS physically interacts with IFIH1 (physical interaction). anti tag coimmunoprecipitation, kidney cell line, PMID 16127453; coimmunoprecipitation, PMID 16127453
MAVS physically interacts with IRF3 (physical interaction). anti tag coimmunoprecipitation, kidney cell line, PMID 16153868
MAVS physically interacts with MAP3K14 (physical interaction). anti tag coimmunoprecipitation, kidney cell line, PMID 18550535; coimmunoprecipitation, kidney cell line, PMID 18550535
MAVS physically interacts with MAP3K7 (physical interaction). anti tag coimmunoprecipitation, kidney cell line, PMID 16153868
MAVS physically interacts with NLRX1 (physical interaction). anti tag coimmunoprecipitation, kidney cell line, PMID 18200010
MAVS physically interacts with RIPK1 (physical interaction). anti tag coimmunoprecipitation, kidney cell line, PMID 18207245
MAVS physically interacts with TANK (physical interaction). anti tag coimmunoprecipitation, kidney cell line, PMID 17327220
MAVS physically interacts with TRAF2 (physical interaction). anti tag coimmunoprecipitation, kidney cell line, PMID 16153868; anti tag coimmunoprecipitation, kidney cell line, PMID 18207245
MAVS physically interacts with TRAF5 (physical interaction). two hybrid, PMID 20161788
MUL1 interacts with MAVS (physical association). anti tag coimmunoprecipitation, epithelial cell, embryonic kidney cell line, PMID 23399697; affinity chromatography technology, PMID 23399697
NDFIP1 interacts with MAVS (physical association). affinity chromatography technology, PMID 23087404; anti bait coimmunoprecipitation, epithelial cell, embryonic kidney cell line, PMID 23087404
Nlrp6 interacts with MAVS (physical association). anti tag coimmunoprecipitation, epithelial cell, embryonic kidney cell line, PMID 26494172
PCBP2 interacts with MAVS (physical association). two hybrid, PMID 19881509; anti tag coimmunoprecipitation, embryonic kidney cell line, PMID 19881509; anti bait coimmunoprecipitation, epithelial cell, connective tissue, PMID 19881509; affinity chromatography technology, PMID 19881509
PLK1 interacts with MAVS (physical association). two hybrid, PMID 19546225; anti tag coimmunoprecipitation, kidney cell line, PMID 19546225; anti bait coimmunoprecipitation, kidney cell line, PMID 19546225
RNF125 physically interacts with MAVS (physical interaction). anti tag coimmunoprecipitation, kidney cell line, PMID 17460044
TBK1 physically interacts with MAVS (physical interaction). anti tag coimmunoprecipitation, kidney cell line, PMID 16153868
TICAM1 physically interacts with MAVS (physical interaction). anti bait coimmunoprecipitation, kidney cell line, PMID 16153868
TOMM70A interacts with MAVS (physical association). anti tag coimmunoprecipitation, epithelial cell, embryonic kidney cell line, PMID 20628368; anti bait coimmunoprecipitation, epithelial cell, embryonic kidney cell line, PMID 20628368; affinity chromatography technology, PMID 20628368
TRADD physically interacts with MAVS (physical interaction). coimmunoprecipitation, kidney cell line, PMID 18439848
TRAF3 physically interacts with MAVS (physical interaction). anti tag coimmunoprecipitation, kidney cell line, PMID 18207245; pull down, PMID 16858409
TRAF6 physically interacts with MAVS (physical interaction). two hybrid, PMID 16153868; anti tag coimmunoprecipitation, kidney cell line, PMID 16153868; anti tag coimmunoprecipitation, kidney cell line, PMID 18207245; pull down, PMID 26385923
TRIM14 interacts with MAVS (physical association). anti bait coimmunoprecipitation, epithelial cell of lung, lung adenocarcinoma cell line, PMID 24379373; anti tag coimmunoprecipitation, epithelial cell, embryonic kidney cell line, PMID 24379373
TTLL12 interacts with MAVS (physical association). anti bait coimmunoprecipitation, epithelial cell, embryonic kidney cell line, PMID 28011935